EC 2.6.1.72: D-4-hydroxyphenylglycine transaminase

Reaction catalysed:
- D-4-hydroxyphenylglycine + 2-oxoglutarate = 4-hydroxyphenylglyoxylate + L-glutamate
Other names: D-4-hydroxyphenylglycine aminotransferase; D-hydroxyphenylglycine aminotransferase
Class: Transferases (EC 2.-.-.-) > Transferring nitrogenous groups (EC 2.6.-.-) > Transaminases (EC 2.6.1.-)
Rhea reactions: D-4-hydroxyphenylglycine + 2-oxoglutarate = 4-hydroxyphenylglyoxylate + L-glutamate (RHEA:15589)
